MNXR173472: R06138

Reaction: amidine + H2O = NH4(+) + 2 Amide
Not balanced or not checked.
Compounds:
- amidine (MNXM41769; chebi:2634)
- H2O (WATER; mnx:WATER), H2O, charge 0, SMILES [H]O[H]
- NH4(+) (MNXM729302; chebi:28938), H4N, charge 1, SMILES [H][N+]([H])([H])[H]
- Amide (MNXM94421; keggC:C00241), CH2NO*, charge 0, SMILES [*]C(N)=O
EC numbers: 3.5.3.12 (agmatine deiminase); 3.5.3.13 (formimidoylglutamate deiminase); 3.5.3.5 (formimidoylaspartate deiminase); 3.5.3.6 (arginine deiminase); 3.5.3.9 (allantoate deiminase)

The same reaction in each source database:
- ModelSEED rxn15589 (R06138): H2O + Amidines = NH3 + 2 Amide
